AMP biosynthesis via de novo pathway in Prochlorococcus marinus (strain MIT 9313)

Class: Purine metabolism

Sub-pathway: AMP from IMP
Step 1 of 2: Adenylosuccinate synthetase, gene purA (PMT_1261), UniProt Q7V6A8, EC 6.3.4.4
  IMP + L-aspartate + GTP = N(6)-(1,2-dicarboxyethyl)-AMP + GDP + phosphate + 2 H(+) [RHEA:15753]
  Cofactors: Mg(2+)
  Location: Cytoplasm
  Evidence for the pathway: by sequence model
